Text mining of the figure suggests these Homo sapiens genes: NONO, CXCL1, RHOA
Text mining of the figure suggests these Mus musculus genes: Nono, Cxcl1, Rhoa

Caption: Liver sinusoidal cell dysfunction in liver pathogenesis.Normal LSEC function is necessary for liver homeostasis. Various aetiologies can cause LSECs to become dysfunctional, leading to disease progression. Capillarisation is the loss of fenestrae and appearance of a basement membrane in LSECs. eNOS-derived NO plays a pivotal role in liver homeostasis by regulating vascular tone, maintaining fenestrae, maintaining HSCs in a quiescent state and blocking platelet attachments to endothelial cells among other functions. LSEC dysfunction often precedes pathological events, including inflammation, NET formation, microvascular thrombosis, parenchymal extinction (regions of tissue loss and fibrosis secondary to vascular obstruction and microvascular thrombosis), hepatocyte injury and fibrosis, leading to the development of portal hypertension. By contrast, in HSCs, calcium-independent contraction is mainly regulated by MLCP, which is inhibited by the RhoA/Rho-kinase pathway and activated by the NO/PKG-pathway. CXCL1, chemokine (C-X-C motif) ligand 1; HSCs, hepatic stellate cells; ICAM, intercellular adhesion molecule; LSECs, liver sinusoidal endothelial cells; MLCP, myosin light-chain phosphatase; NO, nitric oxide; NET, neutrophil extracellular trap; PKG, cGMP-dependent kinase; VCAM, vascular cell adhesion molecule.
Paper: Portal hypertension in cirrhosis: Pathophysiological mechanisms and therapy. Yasuko Iwakiri, et al. JHEP Rep. 2021 Aug;3(4):100316. PMC8318926, F1
Pathway figure: Portal hypertension in cirrhosis: Pathophysiological mechanisms and therapy
